Prenylamine
Homo sapiens, Comparative Toxicogenomics Database, MeSH D011299

Prenylamine results in decreased activity of protein:
- KCNH2 (PMID 16278312)

Effects on cell and tissue processes:
- Prenylamine results in decreased regulation of heart rate, in Heart (PMID 3653222)
